Mathematical Model for the Early Development of the Sea Urchin Embryo (CellML model, repository ModelEngineering/ExplorerSB)

Publication: PMID 10824420

This model has been edited to include initial concentrations and correct dimensional errors. The model runs in COR and PCEnv to produce oscillating graphs but has not been determined to exactly replicate the experimental results.
ValidateCellML verifies this model as valid CellML with consistent units.
During normal mitotic cell division, eukaryotic cells will replicate their DNA during the S-phase of the cell cycle, and then divide during the M-phase. S and M phases are temporally separated by gaps, called the G1 and G2 phases respectively. However, in early development, when the main aim of embryo is to increase cell number by a series of rapid cell divisions, the cell cycle has a number of unique features:
interdivision time is short and nearly constant;
S and M phases alternate in time without intervening G1 or G2 phases;
cell division is nearly synchronous and most cells take part;
and the nucleocytoplasmic ration (NCR) of cells increases dramatically.
It is believed that the NCR controls the cell cycle characteristics during the early stages of devlopment. This idea has been incorporated into the following mathematical model of early devlopmental cell cycle control.
The molecular components involved in mitotic control have been studied extensively in the last decade, and a control system, common to all eukaryotes, has been elucidated. This has been the subject of several mathematical models, including models which use budding yeast as the experimental organism:
Modelling the control of DNA replication in fission yeast, Novak and Tyson, 1997
Mathematical Model of the Fission Yeast Cell Cycle, Novak et al., 1998
Chen et al., Modelling the Budding Yeast Cell Cycle, 2000
Ciliberto et al. Modelling the Morphogenesis Checkpoint in the Budding Yeast Cell Cycle, 2003
and those which use the Xenopus oocyte and embryo: Ciliberto et al. A Kinetic Model of the Cyclin E/Cdk2 Developmental Timer in Xenopus laevis embryos, 2003.
In the Ciliberto and Tyson 2000 publication described here, the authors develop a mathematical model based on the molecular interactions underlying early embryonic cell cycle control (see below). By introducing the NCP ratio into the molecular mechanism, through model simulations the authors were able to reproduce many of the physiological features of early sea urchin development. Since the cell cycle controls appear to be common to all eukaryotes, this model can also potentially be applied to other species.
The model has been described here in CellML (the raw CellML description of the Ciliberto and Tyson 2000 model can be downloaded in various formats as described in ).
The complete original paper reference is cited below:
Mathematical Model for Early Development of the Sae Urchin Embryo, Andrea Ciliberto and John J. Tyson, 2000, Bulletin of Mathematical Biology , 62, 37-59. (A PDF version of the article is available to subscribers on the Bulletin of Mathematical Biology website.) PubMed ID: 10824420

Component Y
  values: Y = 0.0157755, k1 = 0.024 first order rate constant
  d(Y)/dtime = k1 - (k2 * Y + k3 * Y * C)
Component M
  values: M = 0.0142077
  d(M)/dtime = kcdc25 * preMPF + k3 * Y * C - (k2 * M + kwee * M)
Component preMPF
  values: preMPF = 0.0254172
  d(preMPF)/dtime = kwee * M - (k2 * preMPF + kcdc25 * preMPF)
Component Cdc25P
  values: Cdc25P = 0.484436, k25 = 18 first order rate constant, Km25 = 0.1, k25r = 0.8 first order rate constant, Km25r = 1
  d(Cdc25P)/dtime = k25 * M * Cdc25 / (Km25 + Cdc25) - k25r * Cdc25P / (Km25r + Cdc25P)
  k25ro = k25r / p
Component Wee1
  values: Wee1 = 0.515564, kw = 18 first order rate constant, Kmw = 0.1, kwr = 0.8 first order rate constant, Kmwr = 1
  d(Wee1)/dtime = (-kw) * M * Wee1 / (Kmw + Wee1) + kwr * Wee1P / (Kmwr + Wee1P)
  kwro = kwr / p
Component IEP
  values: IEP = 0.00228782, kie = 4.5 first order rate constant, Kmie = 0.01, kier = 0.34 first order rate constant, Kmier = 0.01
  d(IEP)/dtime = kie * M * IE / (Kmie + IE) - kier * IEP / (Kmier + IEP)
Component APC_
  values: APC_ = 0.50511, kap = 0.3 first order rate constant, Kmap = 0.01, kapr = 0.3 first order rate constant, Kmapr = 1
  d(APC_)/dtime = kap * IEP * APC / (Kmap + APC) - kapr * APC_ / (Kmapr + APC_)
Component C
  values: Cdc2tot = 1
  C = Cdc2tot - (M + preMPF)
Component Cdc25
  values: Cdc25tot = 1
  Cdc25 = Cdc25tot - Cdc25P
Component Wee1P
  values: Wee1tot = 1
  Wee1P = Wee1tot - Wee1
Component IE
  values: IEtot = 1
  IE = IEtot - IEP
Component APC
  values: APCtot = 1
  APC = APCtot - APC_
Component p
  values: R = 1, s = 0.021, q = 1
  p = s * R + q
Component kinetic_parameters
  values: k3 = 1.15 first order rate constant, V2 = 0.01 first order rate constant, V2_ = 0.6 first order rate constant, V25 = 0.04 first order rate constant, V25_ = 0.4 first order rate constant, Vwee = 0.025 first order rate constant, Vwee_ = 2.5 first order rate constant
  kcdc25 = V25 * Cdc25 + V25_ * Cdc25P
  k2 = V2 * APC + V2_ * APC_
  kwee = Vwee * Wee1P + Vwee_ * Wee1